Reaction: a (2E)-unsaturated fatty acyl-[acp] (MNXM1562608) + glycine (MNXM29) + H2O (WATER) = a (3R)-3-[(carboxylmethyl)amino]fatty acid (MNXM1562759) + a soluble [acyl-carrier protein] (MNXM740695)
Not balanced or not checked.
Compounds:
- a (2E)-unsaturated fatty acyl-[acp] (MNXM1562608; metacycM:2E-Unsaturated-Fatty-Acyl-ACP), C17H26N3O9PS*3, charge -1, SMILES [*]/C=C/C(=O)SCCNC(=O)CCNC(=O)[C@H](O)C(C)(C)COP(=O)([O-])OC[C@H](N[*])C([*])=O
- glycine (MNXM29; chebi:57305), C2H5NO2, charge 0, SMILES [NH3+]CC(=O)[O-]
- H2O (WATER; mnx:WATER), H2O, charge 0, SMILES [H]O[H]
- a (3R)-3-[(carboxylmethyl)amino]fatty acid (MNXM1562759; metacycM:CPD-24907), C5H6NO4*, charge -2, SMILES [*][C@H](CC(=O)[O-])NCC(=O)[O-]
- a soluble [acyl-carrier protein] (MNXM740695; metacycM:ACP), C14H25N3O8PS*2, charge -1, SMILES [*]N[C@@H](COP(=O)([O-])OCC(C)(C)[C@@H](O)C(=O)NCCC(=O)NCCS)C([*])=O

The same reaction in each source database:
- MetaCyc: a (2E)-unsaturated fatty acyl-[acp] + glycine + H2O => a (3R)-3-[(carboxylmethyl)amino]fatty acid + a soluble [acyl-carrier protein] + 2 H+

Names: (3R)-3-[(carboxylmethyl)amino]fatty acid synthase
EC numbers: 4.3.2.11 ((3R)-3-[(carboxylmethyl)amino]fatty acid synthase)
Source identifiers: MetaCyc RXN-22672
MetaNetX MNXR199465
